Pathway figure: Inflammation promotes an aggressive phenotype of ER-positive tumors
Paper: Minireview: Inflammation: An Instigator of More Aggressive Estrogen Receptor (ER) Positive Breast Cancers. Sarah C. Baumgarten, et al. Mol Endocrinol. 2012 Mar;26(3):360-371. PMC3286192, Fig. 1
Possible Homo sapiens genes, matched automatically to the figure's text: RELA, REL, RELB, NFKB1, NFKB2

Caption: Inflammation promotes an aggressive phenotype of ER-positive tumors. Pregnancy, particularly mammary gland involution, and obesity are known breast cancer risk factors that can promote an inflammatory microenvironment locally within the breast. TAMs (M), adipocytes (A), and fibroblasts (F) within the tumor microenvironment produce both estrogens and cytokines that can activate ER and the NF-κB pathway, respectively, in breast cancer cells. ER and NF-κB can repress or enhance each other's activity at particular genes to promote an aggressive phenotype of ER-positive breast cancer with endocrine therapy resistance, chemoresistance, and increased cell survival and proliferation.
